A human signalling or metabolic network element (an asterisk marks a variant)

## Definition
(NS3,NS4A) -| IRF3

## Steps
1. (NS3,NS4A) inhibits IRF3.

## Perturbants
- K22273 (NS3)  NS3; HCV serine protease NS3
- K22274 (NS4A)  NS4A; HCV non-structural protein 4A

## Genes
- IRF3; interferon regulatory factor 3 (GeneID 3661)

This network is HCV NS3/4A to TLR3-IRF3 signaling pathway.
KEGG network element N00517, Homo sapiens
Type: Pathogen

## Network maps
- Hepatitis C virus (HCV) (nt06163)

## Pathways
- Hepatitis C (hsa05160)

## Diseases
- Hepatocellular carcinoma (H00048)

## References
- Asselah T et al. Gene expression and hepatitis C virus infection. Gut 58:846-58 (2009) PMID:19074178
- Gale M Jr and Foy EM. Evasion of intracellular host defence by hepatitis C virus. Nature 436:939-45 (2005) PMID:16107833
